Organism: Brachyspira hyodysenteriae (strain ATCC 49526 / WA1)

Member: Thymidylate synthase, gene thyA (BHWA1_00171), UniProt C0QWM9, EC 2.1.1.45
  dUMP + (6R)-5,10-methylene-5,6,7,8-tetrahydrofolate = 7,8-dihydrofolate + dTMP [RHEA:12104]
  Location: Cytoplasm
  Function: Catalyzes the reductive methylation of 2'-deoxyuridine-5'-monophosphate (dUMP) to 2'-deoxythymidine-5'-monophosphate (dTMP) while utilizing 5,10-methylenetetrahydrofolate (mTHF) as the methyl donor and reductant in the reaction, yielding dihydrofolate (DHF) as a by-product. This enzymatic reaction provides an intracellular de novo source of dTMP, an essential precursor for DNA biosynthesis.
  Evidence for the pathway: by sequence model

Pathway: dTTP biosynthesis (pyrimidine metabolism) in Brachyspira hyodysenteriae (strain ATCC 49526 / WA1).
